Increase, Caspase transcription
Key event 1774, AOP-Wiki

Level of organisation: Molecular
Upstream events: Decrease, Global DNA methylation; Increase, DNA double-strand breaks
Downstream events: Increase, Oocyte apoptosis; Increase, Ovarian somatic cell apoptosis

Part of:
- DNA methyltransferase inhibition leading to population decline (1) (AOP 336, as key event)
- DNA methyltransferase inhibition leading to population decline (2) (AOP 337, as key event)
- DNA methyltransferase inhibition leading to population decline (3) (AOP 338, as key event)
- DNA methyltransferase inhibition leading to population decline (4) (AOP 339, as key event)